AIT1 (SGD:S000002339)
Organism: Saccharomyces cerevisiae S288C
Type: Gene Ontology causal activity model

Annotated activities:
- AIT1 has no recorded molecular function [no data found: GO_REF:0000015]
Other statements:
- AIT1 (located in fungal-type vacuole membrane) [high throughput direct assay: PMID 26928762]
- AIT1 (located in fungal-type vacuole) [high throughput direct assay: PMID 14562095]